Channels;Ligand_gated_ion_channels;cys-loop
Organism: Homo sapiens
Source: Almen2009, classes

Members (40):
CHRNA1, CHRNA10, CHRNA2, CHRNA3, CHRNA4, CHRNA5, CHRNA6, CHRNA9, CHRNB1, CHRNB2, CHRNB3, CHRNB4, CHRND, CHRNE, CHRNG, GABRA1, GABRA2, GABRA3, GABRA4, GABRA5, GABRA6, GABRB1, GABRB2, GABRD, GABRE, GABRG2, GABRG3, GABRP, GABRQ, GABRR1, GABRR2, GLRA1, GLRA2, GLRA3, GLRB, HTR3A, HTR3B, HTR3C, HTR3D, ZACN